# Chemotaxis protein CheA (cheA, b1888, UniProt P07363)

Organism: Escherichia coli K-12 MG1655
EC: 2.7.13.3
Location: Cytoplasm
General function: Cell motility
Specific function: Involved in the transmission of sensory signals from the chemoreceptors to the flagellar motors. CheA is autophosphorylated; it can transfer its phosphate group to either CheB or CheY

## Metabolites
Adenosine triphosphate; ADP

## Gene Ontology
Component: cell part; cytoplasm; intracellular; intracellular part
Function: adenyl nucleotide binding; adenyl ribonucleotide binding; ATP binding; binding; catalytic activity; kinase activity; molecular transducer activity; nucleoside binding; protein histidine kinase activity; protein kinase activity; purine nucleoside binding; signal transducer activity; transferase activity; transferase activity, transferring phosphorus-containing groups; two-component sensor activity
Process: biological regulation; cellular metabolic process; chemotaxis; metabolic process; peptidyl-histidine phosphorylation; phosphate metabolic process; phosphorus metabolic process; phosphorylation; protein amino acid phosphorylation; regulation of biological process; regulation of cellular process; response to chemical stimulus; response to stimulus; signal transduction; signal transmission; signaling process; two-component signal transduction system (phosphorelay)

## References
PMID 9278503, PMID 16738553, PMID 9097040, PMID 2002011, PMID 9636149, PMID 8639521, PMID 2068106, PMID 3510184, PMID 2832069, PMID 9437425, PMID 9020767, PMID 8555213